Automatic matches of the figure's words to Homo sapiens gene names (unchecked): NLRP3, NLRP1, NLRC4, AIM2, GSDMD

Caption: Molecular mechanism of pyroptosis. Caspase-1-dependent pyroptosis requires activation of the canonical inflammasomes. In this pathway, pathogen-associated molecular patterns activate their respective inflammasome sensors, including NLRP3, NLRP1, NLRC4, AIM2, and Pyrin. These inflammasomes recruit ASC adaptors, and the NLR or AIM2 signaling domains are connected to the ASC through homotypic interactions which generates the formation of ASC focus. The ASC focus recruits procaspase-1, leading to the activation of caspase-1. Noncanonical inflammasome direct recognition of the cytosolic lipopolysaccharide (LPS), which is derived from gram negative bacteria and can directly bind to and active caspase-4/5/11. GSDMD is the direct substrate of caspase-1/4/5/11, which can be specifically cleaved by inflammatory caspase and plays an important role in the downstream of inflammatory caspase. GSDMD exists in an autoinhibitory conformation at homeostasis, in which the inhibitory C terminal domain (C-GSDMD) retains the pore-forming N terminal domain (N-GSDMD) in an inactive state. Upon processing by the activated caspases, the GSDMD N terminal is released and translocated to the inner plasma membrane. Activated caspase-1 also cleave and activate the proinflammatory cytokines interleukin (IL)-1β and IL-18, which are released through GSDMD pores
Paper: Regulated cell death: discovery, features and implications for neurodegenerative diseases. Juntao Cui, et al. Cell Commun Signal. 2021;19:120. PMC8684172, F2
Pathway figure: Regulated cell death: discovery, features and implications for neurodegenerative diseases
